Rupatadine H1 Antihistamine Smooth Muscle Relaxation Action Pathway (SMP0174933, PW176619)

Organism: Homo sapiens
Category: Metabolite Pathway / Drug Action

Proteins:
Protein kinase C alpha type (PRKCA, P17252); Myosin light chain kinase, smooth muscle (MYLK, Q15746); Histamine H1 receptor (HRH1, P35367); Voltage-dependent P/Q-type calcium channel subunit alpha-1A (CACNA1A, O00555); Voltage-dependent L-type calcium channel subunit beta-1 (CACNB1, Q02641); Voltage-dependent calcium channel subunit alpha-2/delta-2 (CACNA2D2, Q9NY47); Inositol 1,4,5-trisphosphate receptor type 1 (ITPR1, Q14643); Myosin light chain 3 (MYL3, P08590); Calmodulin-1 (CALM1, P0DP23); Phospholipase; Calmodulin; Kinase

Genes in the diagram:
GNAQ, PLCB1, PPP1CB

Compounds and other labels in the diagram:
Calcium; diacylglycerol; Histamine; Inhibition; Inositol 1,4,5-trisphosphate; Magnesium; Manganese; Phosphatidylinositol 4,5-bisphosphate; Protein; Rupatadine

Description:
Rupatadine is a selective histamine H1 receptor antagonist and platelet activating factor (PAF) antagonist used to treat allergic rhinitis. H1-antihistamines interfere with the agonist action of histamine at the H1 receptor and are administered to attenuate inflammatory process in order to treat conditions such as allergic rhinitis, allergic conjunctivitis, and urticaria. H1-antihistamines act on H1 receptors in T-cells to inhibit the immune response, in blood vessels to constrict dilated blood vessels, and in smooth muscles of lungs and intestines to relax those muscles. H1-antihistamines interfere with the agonist action of histamine at the H1 receptor and are administered to attenuate inflammatory process in order to treat conditions such as allergic rhinitis, allergic conjunctivitis, and urticaria. H1-antihistamines act on H1 receptors in T-cells to inhibit the immune response, in blood vessels to constrict dilated blood vessels, and in smooth muscles of lungs and intestines to relax those muscles. Allergies causes blood vessel dilation which causes swelling (edema) and fluid leakage. Rupatadine also inhibits the H1 histamine receptor on bronchiole smooth muscle myocytes. This normally activates the Gq signalling cascade which activates phospholipase C which catalyzes the production of Inositol 1,4,5-trisphosphate (IP3) and Diacylglycerol (DAG). Because of the inhibition, IP3 doesn't activate the release of calcium from the sarcoplasmic reticulum, and DAG doesn't activate the release of calcium into the cytosol of the endothelial cell. This causes a low concentration of calcium in the cytosol, and it, therefore, cannot bind to calmodulin.Calcium bound calmodulin is required for the activation of myosin light chain kinase. This prevents the phosphorylation of myosin light chain 3, causing an accumulation of myosin light chain 3. This causes muscle relaxation, opening up the bronchioles in the lungs, making breathing easier.

References:
PMID 29126136, PMID 17139284, PMID 17016423, PMID 6387510, PMID 6385987, PMID 7925473, PMID 12508121, PMID 3417683, PMID 3357795, PMID 2789520, PMID 11118617, PMID 10760467, PMID 9628581, PMID 10198165